MNXR207227: reaction in the MetaNetX namespace

Reaction: (2S)-hydroxybutanoate [side 1] + all-trans-retinoate [side 2] = (2S)-hydroxybutanoate [side 2] + all-trans-retinoate [side 1]
Mass and charge balanced. Transport between compartments.

The same reaction in each source database:
- VMH r2092: 2-Hydroxybutyrate [cytosol] + all-trans-retinoate [extracellular] => 2-Hydroxybutyrate [extracellular] + all-trans-retinoate [cytosol]
